RAP1GDS1 (RAP1, GTP-GDP dissociation stimulator 1)
Signalling relations curated in SPIKE. Organism: Homo sapiens.

Upstream: MYC activates (+) RAP1GDS1 by transcription regulation. MYC putative target genes [Zeller 2006, PMID 17093053]
Interacts with: RHOA (IP) [PMID 16189514]; KIFAP3 (IP) [PMID 16713569]; MBIP (IP) [PMID 16189514]; KRAS (IP) [PMID 16189514]; CDC42 (Y2H) [PMID 20936779]; RAP1A (IP) [PMID 16189514]; RAC1 (IP) [PMID 16189514]; ZNF451 (IP) [PMID 16189514]